SUF4 (SGD:S000006590)
GO-CAM causal activity model. Organism: Saccharomyces cerevisiae S288C.

Annotated activities:
- SUF4 acts in translational elongation [curator inference: PMID 9023104]
- SUF4 has triplet codon-amino acid adaptor activity [match to sequence model: PMID 9023104]
Other statements:
- SUF4 (located in cytosol) [curator inference: PMID 9023104]